Kinetic measurements of one enzymatic reaction
Enterococcus faecalis: Phosphotransferases with an alcohol group as acceptor (EC 2.7.1), aacA-aphD (P0A0C2). Source: Prodigious substrate specificity of AAC(6')-APH(2''), an aminoglycoside antibiotic resistance determinant in enterococci and staphylococci (PMID 10021417).
  forward direction; rate law Michaelis-Menten; recombinant; pH 8; concentration(ATP) 0.001 M, kcat/Km(Netilmicin) 5770 M^-1 s^-1, Km(Netilmicin) 3.64e-05 ± 5.7e-06 M, kcat 0.21 ± 0.01 s^-1, concentration(unknown compound) 0.02 mg/ml

Reaction: ATP + Netilmicin <-> ADP + Netilmicin phosphate (SABIO-RK)
MetaNetX Reaction: MNXR130344